An enzyme

## Reaction
- 2'-deoxyuridine + 2-oxoglutarate + O2 = uridine + succinate + CO2

## Reactions in KEGG
- Deoxyuridine + 2-Oxoglutarate + Oxygen <=> Uridine + Succinate + CO2 (R01879)

## Substrates
- 2'-deoxyuridine; 2-oxoglutarate; O2

## Products
- uridine; succinate; CO2

Name of this enzyme: pyrimidine-deoxynucleoside 2'-dioxygenase
EC 1.14.11.3
Class: Oxidoreductases > Acting on paired donors, with incorporation or reduction of molecular oxygen > With 2-oxoglutarate as one donor, and incorporation of one atom of oxygen into each donor
Systematic name: 2'-deoxyuridine,2-oxoglutarate:oxygen oxidoreductase (2'-hydroxylating)
Also called: deoxyuridine 2'-dioxygenase; deoxyuridine 2'-hydroxylase; pyrimidine deoxyribonucleoside 2'-hydroxylase; thymidine 2'-dioxygenase; thymidine 2'-hydroxylase; thymidine 2-oxoglutarate dioxygenase; thymidine dioxygenase

## Comment
- Requires iron(II) and ascorbate. Also acts on thymidine. cf. EC 1.14.11.10, pyrimidine-deoxynucleoside 1'-dioxygenase.

## History
- EC 1.14.11.3 created 1972, modified 1976, modified 1989, modified 2002

## References
- Bankel L et al. Thymidine 2'-hydroxylation in Neurospora crassa. J Biol Chem 247:6128-34 (1972) PMID:4265566
- Stubbe J. Identification of two alpha-ketoglutarate-dependent dioxygenases in extracts of Rhodotorula glutinis catalyzing deoxyuridine hydroxylation. J Biol Chem 260:9972-5 (1985) PMID:4040518
- Warn-Cramer BJ et al. Markedly different ascorbate dependencies of the sequential alpha-ketoglutarate dioxygenase reactions catalyzed by an essentially homogeneous thymine 7-hydroxylase from Rhodotorula glutinis. J Biol Chem 258:10551-7 (1983) PMID:6684117
